Organism: Shigella flexneri serotype 5b (strain 8401)

Regulator: HTH-type transcriptional repressor PurR, gene purR (SFV_1680), UniProt Q0T4B4
  Function: Is the main repressor of the genes involved in the de novo synthesis of purine nucleotides, regulating purB, purC, purEK, purF, purHD, purL, purMN and guaBA expression. PurR is allosterically activated to bind its cognate DNA by binding the purine corepressors, hypoxanthine or guanine, thereby effecting transcription repression.

Pathway: purine nucleotide biosynthesis (purine metabolism) in Shigella flexneri serotype 5b (strain 8401).
